MNXR110434: R06667

Reaction: dTDP + 3 H(+) + Urdamycin G = dTDP-beta-L-rhodinose + 100-2
Mass and charge balanced.

The same reaction in each source database:
- KEGG R06667: 100-2 + dTDP-beta-L-rhodinose <=> Urdamycin G + dTDP
- ModelSEED rxn04502 (R06667): 100-2 + dTDP-beta-L-rhodinose = dTDP + Urdamycin G
